Participants:
- a ganglioside GT1b [α-N-acetylneuraminosyl-(2→3)-β-D-galactosyl-(1→3)-N-acetyl-β-D-galactosaminyl-(1→4)-[α-N-acetylneuraminosyl-(2→8)-α-N-acetylneuraminosyl-(2→3)]-β-D-galactosyl-(1→4)-β-D-glucosyl-(1↔1')-ceramide(3−)]: CHEBI:82940; formula C63H98N5O47R2, charge -3; SMILES *C(=O)N[C@@H](CO[C@@H]1O[C@H](CO)[C@@H](O[C@@H]2O[C@H](CO)[C@H](O[C@@H]3O[C@H](CO)[C@H](O)[C@H](O[C@@H]4O[C@H](CO)[C@H](O)[C@H](O[C@]5(C(=O)[O-])C[C@H](O)[C@@H](NC(C)=O)[C@H]([C@H](O)[C@H](O)CO)O5)[C@H]4O)[C@H]3NC(C)=O)[C@H](O[C@]3(C(=O)[O-])C[C@H](O)[C@@H](NC(C)=O)[C@H]([C@H](O)[C@@H](CO)O[C@]4(C(=O)[O-])C[C@H](O)[C@@H](NC(C)=O)[C@H]([C@H](O)[C@H](O)CO)O4)O3)[C@H]2O)[C@H](O)[C@H]1O)[C@@H](*)O
- CMP-N-acetyl-beta-neuraminate [CMP-N-acetyl-β-neuraminate(2−)]: CHEBI:57812; formula C20H29N4O16P, charge -2; SMILES CC(=O)N[C@H]1[C@H]([C@H](O)[C@H](O)CO)O[C@](OP(=O)([O-])OC[C@H]2O[C@@H](n3ccc(N)nc3=O)[C@H](O)[C@@H]2O)(C(=O)[O-])C[C@@H]1O
- a ganglioside GQ1b [α-Neu5Ac-(2→8)-α-Neu5Ac-(2→3)-β-Gal-(1→3)-β-GalNAc-(1→4)-[α-Neu5Ac-(2→8)-α-Neu5Ac-(2→3)]-β-Gal-(1→4)-β-Glc-(1↔1')-Cer(4−)]: CHEBI:90862; formula C74H114N6O55R2, charge -4; SMILES [1*][C@@H](O)[C@H](CO[C@@H]1O[C@H](CO)[C@@H](O[C@@H]2O[C@H](CO)[C@H](O[C@@H]3O[C@H](CO)[C@H](O)[C@H](O[C@@H]4O[C@H](CO)[C@H](O)[C@H](O[C@]5(C(=O)[O-])C[C@H](O)[C@@H](NC(C)=O)[C@H]([C@H](O)[C@@H](CO)O[C@]6(C(=O)[O-])C[C@H](O)[C@@H](NC(C)=O)[C@H]([C@H](O)[C@H](O)CO)O6)O5)[C@H]4O)[C@H]3NC(C)=O)[C@H](O[C@]3(C(=O)[O-])C[C@H](O)[C@@H](NC(C)=O)[C@H]([C@H](O)[C@@H](CO)O[C@]4(C(=O)[O-])C[C@H](O)[C@@H](NC(C)=O)[C@H]([C@H](O)[C@H](O)CO)O4)O3)[C@H]2O)[C@H](O)[C@H]1O)NC([2*])=O
- CMP [cytidine 5'-monophosphate(2−)]: CHEBI:60377; formula C9H12N3O8P, charge -2; SMILES Nc1ccn([C@@H]2O[C@H](COP(=O)([O-])[O-])[C@@H](O)[C@H]2O)c(=O)n1
- H(+) [hydron]: CHEBI:15378; formula H, charge 1; SMILES [H+]
Reaction SMILES (left to right): *C(=O)N[C@@H](CO[C@@H]1O[C@H](CO)[C@@H](O[C@@H]2O[C@H](CO)[C@H](O[C@@H]3O[C@H](CO)[C@H](O)[C@H](O[C@@H]4O[C@H](CO)[C@H](O)[C@H](O[C@]5(C(=O)[O-])C[C@H](O)[C@@H](NC(C)=O)[C@]([H])([C@H](O)[C@H](O)CO)O5)[C@H]4O)[C@H]3NC(C)=O)[C@H](O[C@]3(C(=O)[O-])C[C@H](O)[C@@H](NC(C)=O)[C@]([H])([C@H](O)[C@@H](CO)O[C@]4(C(=O)[O-])C[C@H](O)[C@@H](NC(C)=O)[C@]([H])([C@H](O)[C@H](O)CO)O4)O3)[C@H]2O)[C@H](O)[C@H]1O)[C@@H](*)O.[H][C@@]1([C@H](O)[C@H](O)CO)O[C@](OP(=O)([O-])OC[C@H]2O[C@@H](N3C=CC(N)=NC3=O)[C@H](O)[C@@H]2O)(C(=O)[O-])C[C@H](O)[C@H]1NC(C)=O>>[1*][C@@H](O)[C@H](CO[C@@H]1O[C@H](CO)[C@@H](O[C@@H]2O[C@H](CO)[C@H](O[C@@H]3O[C@H](CO)[C@H](O)[C@H](O[C@@H]4O[C@H](CO)[C@H](O)[C@H](O[C@]5(C(=O)[O-])C[C@H](O)[C@@H](NC(C)=O)[C@]([H])([C@H](O)[C@@H](CO)O[C@]6(C(=O)[O-])C[C@H](O)[C@@H](NC(C)=O)[C@]([H])([C@H](O)[C@H](O)CO)O6)O5)[C@H]4O)[C@H]3NC(C)=O)[C@H](O[C@]3(C(=O)[O-])C[C@H](O)[C@@H](NC(C)=O)[C@]([H])([C@H](O)[C@@H](CO)O[C@]4(C(=O)[O-])C[C@H](O)[C@@H](NC(C)=O)[C@]([H])([C@H](O)[C@H](O)CO)O4)O3)[C@H]2O)[C@H](O)[C@H]1O)NC([2*])=O.NC1=NC(=O)N([C@@H]2O[C@H](COP(=O)([O-])[O-])[C@@H](O)[C@H]2O)C=C1.[H+]
Status: approved, chemically balanced.

Enzymes curated in Swiss-Prot (3 proteins, 3 organisms):
- Mus musculus (Mouse): St8sia6, Alpha-2,8-sialyltransferase 8F (Q8K4T1; experimental; PMID:11980897)
- Homo sapiens (Human): ST8SIA6, Alpha-2,8-sialyltransferase 8F (P61647; by similarity)
- Pan troglodytes (Chimpanzee): ST8SIA6, Alpha-2,8-sialyltransferase 8F (P61648; by similarity)

Literature: PMID:8706663, PMID:8910600, PMID:11980897, PMID:9199191

These participants make up RHEA:48932: a ganglioside GT1b + CMP-N-acetyl-beta-neuraminate = a ganglioside GQ1b + CMP + H(+)
Gene Ontology function: GO:0003828 alpha-N-acetylneuraminate alpha-2,8-sialyltransferase activity
Specific form of: an N-acetyl-alpha-neuraminyl-(2->3)-beta-D-galactosyl derivative + CMP-N-acetyl-beta-neuraminate = an N-acetyl-alpha-neuraminyl-(2->8)-N-acetyl-alpha-neuraminyl-(2->3)-beta-D-galactosyl derivative + CMP + H(+) (RHEA:19313)
General form of 1 reaction(s):
- a ganglioside GT1b (d18:1(4E)) + CMP-N-acetyl-beta-neuraminate = a ganglioside GQ1b (d18:1(4E)) + CMP + H(+) (RHEA:41772)
